MNXR131833: 13196

Reaction: (S)-malate (MNXM1107192) [side 1] + malonate (MNXM730881) [side 1] = (S)-malate (MNXM1107192) [side 2] + malonate (MNXM730881) [side 2]
Mass and charge balanced. Transport between compartments.

The same reaction in each source database:
- SABIO-RK 13196#1 (13196): Malonate [inside] + Malate [inside] <=> Malonate [outside] + Malate [outside]
